Reaction: 2-methylfumaryl-CoA + succinate = succinyl-CoA + mesaconate
Mass and charge balanced.
Compounds:
- 2-methylfumaryl-CoA (MNXM1102866; chebi:75635), C26H35N7O19P3S, charge -5, SMILES C/C(=C\C(=O)[O-])C(=O)SCCNC(=O)CCNC(=O)[C@H](O)C(C)(C)COP(=O)([O-])OP(=O)([O-])OC[C@H]1O[C@@H](N2C=NC3=C2N=CN=C3N)[C@H](O)[C@@H]1OP(=O)([O-])[O-]
- succinate (MNXM25; chebi:30031), C4H4O4, charge -2, SMILES O=C([O-])CCC(=O)[O-]
- succinyl-CoA (MNXM1104774; chebi:57292), C25H35N7O19P3S, charge -5, SMILES CC(C)(COP(=O)([O-])OP(=O)([O-])OC[C@H]1O[C@@H](N2C=NC3=C2N=CN=C3N)[C@H](O)[C@@H]1OP(=O)([O-])[O-])[C@@H](O)C(=O)NCCC(=O)NCCSC(=O)CCC(=O)[O-]
- mesaconate (MNXM1371057; chebi:36986), C5H4O4, charge -2, SMILES C/C(=C\C(=O)[O-])C(=O)[O-]

The same reaction in each source database:
- KEGG: Succinyl-CoA + Mesaconate <=> Succinate + 2-Methylfumaryl-CoA
- MetaCyc: succinyl-CoA + mesaconate => 2-methylfumaryl-CoA + succinate
- Rhea: mesaconate + succinyl-CoA = 2-methylfumaryl-CoA + succinate
- ModelSEED: Succinyl-CoA + Mesaconate = Succinate + Mesaconyl-CoA

Names: succinyl-CoA:mesaconate CoA-transferase; RXN-12168.c; succinyl-CoA:mesaconate CoA transferase
EC numbers: 2.8.3.26 (succinyl-CoA:mesaconate CoA transferase)
Source identifiers: KEGG R10904, MetaCyc RXN-12168, Rhea 45820, ModelSEED rxn22497
MetaNetX MNXR114216
